L2HGDH (L-2-hydroxyglutarate dehydrogenase)
Signalling relations curated in SPIKE. Organism: Homo sapiens.

- Upstream: MYC activates (+) L2HGDH by transcription regulation. MYC putative target genes [Zeller 2006, PMID 17093053]